Candidate Homo sapiens genes, from OCR of the figure and alias matching: PRKAA1, AKT1, PRKAG3, NFKB1, PRKAA2, PRKAB1, PRKAG1, PRKAG2, TNFRSF1A, TNF, RELA, PRKAB2, NFKB2, AKT3, REL, AKT2, RELB

Caption: Schematic model illustrating the potential pathway associated with genistein’s inhibition of tumor necrosis factor (TNF)-α-induced inflammation.Notes: Genistein suppresses TNF-α-induced proinflammatory cytokine production through 1) reducing intracellular reactive oxygen species (ROS) accumulation triggered by TNF-α, which represses Akt/nuclear factor (NF)-κB signaling, and 2) promoting adenosine monophosphate-activated protein kinase (AMPK) activation.Abbreviations: IKK, IκB kinase; PI3K, phosphoinositide-3 kinase; TNFR, tumor necrosis factor receptor.
Paper: Genistein suppresses tumor necrosis factor α-induced inflammation via modulating reactive oxygen species/Akt/nuclear factor κB and adenosine monophosphate-activated protein kinase signal pathways in human synoviocyte MH7A cells. Jinchao Li, et al. Drug Des Devel Ther. 2014;8:315-323. PMC3962316, F7
Pathway figure: Genistein suppresses tumor necrosis factor α-induced inflammation via modulating reactive oxygen species/Akt/nuclear factor κB and adenosine monophosphate-activated protein kinase signal pathways in human synoviocyte MH7A cells.
